DGLUCY (Homo sapiens): relations recorded in Comparative Toxicogenomics Database

DGLUCY is affected by 2-palmitoylglycerol [PMID 37199045]; N(alpha)-methyl-L-tryptophan [PMID 31054353]; acrolein [PMID 32699268, 32845096]; acrylamide [PMID 32763439]; aflatoxin B1 [PMID 30157460]; all-trans-retinoic acid [PMID 21934132]; alpha-pinene [PMID 32699268]; benzo[a]pyrene [PMID 27901495, 32234424]; bisphenol A [PMID 29275510, 31601247]; carbamazepine [PMID 25979313]; cisplatin [PMID 27392435]; copper(II) sulfate [PMID 19549813]; cyclosporin A [PMID 25562108]; doxorubicin [PMID 29803840]; gallic acid [PMID 34408198]; ozone [PMID 32699268, 32845096]; paracetamol [PMID 25704631, 29067470]; perfluorohexanesulfonic acid [PMID 25812627]; perfluorononanoic acid [PMID 25812627]; perfluorooctane-1-sulfonic acid [PMID 25812627]; perfluorooctanoic acid [PMID 25812627]; thapsigargin [PMID 22378314]; tunicamycin [PMID 22378314]; urethane [PMID 28818685]; valproic acid [PMID 23179753, 25979313, 29501571].
DGLUCY is affected by volatile organic compound [PMID 32699268].